L-arginine degradation XI

Organisms with evidence: Streptomyces arginensis
Source: MetaCyc
The source copy stores no step order; order and directions below are inferred from shared metabolites.

Reactions in order:
1. L-arginine + 2-oxoglutarate <=> L-glutamate + 5-guanidino-2-oxopentanoate (EC 2.6.1.-; RXN-7564)
   enzyme: arginine-α-ketoglutarate transaminase, gene not recorded (protein arginine-α-ketoglutarate transaminase subunit); cofactors: pyridoxal 5'-phosphate; inhibited by p-chloromercuribenzoate, phenylhydrazine, Hg2+
   enzyme: L-arginine transaminase [Streptomyces arginensis], encoded by argM (M1T1K4)
2. 5-guanidino-2-oxopentanoate + H2O => 5-amino-2-oxopentanoate + urea (EC 3.5.3.7; RXN-7565)
   enzyme: 2-ketoarginine ureohydrolase, gene not recorded
   enzyme: 2-ketoarginine ureohydrolase, gene not recorded (protein guanidinobutyrase subunit); inhibited by thioglycolate

Genes (1): argM

Identifier: PWY-5024
Pathway class: L-arginine Degradation
Expected taxonomic range: Actinobacteria
Key reactions: 2-ketoarginine ureohydrolase; arginine-alpha-ketoglutarate transaminase
